Pathway figure: Molecular Mechanisms and Therapeutic Strategies for Levodopa-Induced Dyskinesia in Parkinson’s Disease: A Perspective Through Preclinical and Clinical Evidence
Paper: Molecular Mechanisms and Therapeutic Strategies for Levodopa-Induced Dyskinesia in Parkinson’s Disease: A Perspective Through Preclinical and Clinical Evidence. Ritam Bandopadhyay, et al. Front Pharmacol. 2022;13:805388. PMC9021725, F1

Caption: Molecular neurobiology of levodopa-induced dyskinesia. DA production generally regulates voluntary movements. In PD patients, initial dopaminergic neurodegeneration in substantia nigra pars compacta is asymptomatic. Loss of striatal–nigral neuronal sensitizes the D1 receptor on the medium spiny neurons of the direct pathway. This results in initial motor symptoms of PD (dyskinesia). The treatment with L-DOPA improves the initial motor symptoms and promotes BDNF release from corticostriatal neurons. The expressed BDNF potentiates the expression of D3Rs through the activation of Trκ-B receptors in nigrostriatal medium spiny neurons. Enhanced expression of D3Rs suppresses internalization and abnormal trafficking of membrane-bound D1Rs, thus intensifying D1R sensitization and associated dyskinesia. Activation of D1R by DA (released through L-DOPA) results in the activation of D1R/Gαolf/adenylyl cyclase 5 (AC5) machinery in nigrostriatal medium spiny neurons and causes cAMP-mediated hyperexpression of protein kinase A (PKA) and DARPP-32. The abnormal PKA/DARPP-32 expression results in hyper-phosphorylation of GluR1 and promotes the excitability of medium spiny neurons contributing to the loss of long-term depression and depotentiation and development of LID. On the other hand, activation of D1R results in the Ras/Raf/MEK/ERK signaling pathway, which further potentiates Ras/Raf machinery and regulates various transcription and translation processes regulating LID. PKA/DARPP-32 and/or ERK/Elk/MSK1 signaling migrates to the nucleus, leads to phosphorylation of CREB/histone H3, and augments the expression of immediate early genes (prodynorphin and ΔFosB), which are reported to contribute to the development of LID. Activated ERK further elevates mTORC1 expression-mediated mRNA translation and worsens LID.
